One subsystem of Scott2024 - Genome-scale metabolic model of Clostridium luticellarii (BioModels MODEL2411260001), a genome-scale metabolic model of Clostridium luticellarii: 10 reactions and 7 genes.
The model assigns no subsystems; reactions are grouped by the KEGG pathway of their KEGG reaction, so a group may be only a fragment of its pathway.

1. Aspartate 1-decarboxylase, EC 4.1.1.15, 4.1.1.11
   L-Aspartate + H+ → Beta-Alanine + CO2  (cytosol)
   Rhea 19500, 19499; KEGG R00489; MetaNetX MNXR96077

2. Pantothenate synthase, EC 6.3.2.1
   Beta-Alanine + ATP + (R)-Pantoate → AMP + H+ + (R)-Pantothenate + Diphosphate  (cytosol)
   Rhea 10914, 10913; KEGG R02473; MetaNetX MNXR102345

3. Pantothenate kinase, EC 2.7.1.33
   ATP + (R)-Pantothenate → D-4'-Phosphopantothenate + ADP + H+  (cytosol)
   Genes: CLJU_RS20455
   Rhea 16376, 16375; KEGG R03018; MetaNetX MNXR103050

4. Phosphopantothenate-cysteine ligase, EC 6.3.2.5
   D-4'-Phosphopantothenate + CTP + L-Cysteine → N-((R)-4-Phosphopantothenoyl)-L-cysteine + CMP + H+ + Diphosphate  (cytosol)
   Genes: PRR86440.1 and PRR84026.1
   Rhea 19399, 19400; KEGG R04231; MetaNetX MNXR103119

5. Phosphopantothenoylcysteine decarboxylase, EC 4.1.1.36
   N-((R)-4-Phosphopantothenoyl)-L-cysteine + H+ → CO2 + Pantetheine 4'-phosphate  (cytosol)
   Genes: PRR86440.1
   Rhea 16793, 16796; KEGG R03269; MetaNetX MNXR103098

6. Pantetheine-phosphate adenylyltransferase, EC 2.7.7.3
   ATP + H+ + Pantetheine 4'-phosphate → Dephospho-CoA + Diphosphate  (cytosol)
   Genes: PRR86424.1
   Rhea 19803, 19802; KEGG R03035; MetaNetX MNXR95892

7. Dephospho-CoA kinase, EC 2.7.1.24
   ATP + Dephospho-CoA → ADP + CoA + H+  (cytosol)
   Genes: PRR79986.1
   Rhea 18248, 18245; KEGG R00130; MetaNetX MNXR97762

8. Valine transaminase, EC 2.6.1.42, 2.6.1.6
   2-Oxoglutarate + L-Valine ⇌ 3-Methyl-2-oxobutanoate + L-Glutamate  (cytosol)
   Genes: CLJU_RS04620
   Rhea 24813, 24816; KEGG R01214; MetaNetX MNXR96230

9. 3-methyl-2-oxobutanoate hydroxymethyltransferase, EC 2.1.2.11
   3-Methyl-2-oxobutanoate + H2O + 5,10-Methylenetetrahydrofolate → 2-Dehydropantoate + 5,6,7,8-Tetrahydrofolate  (cytosol)
   Rhea 11824, 11827; KEGG R01226; MetaNetX MNXR101702

10. 2-dehydropantoate 2-reductase, EC 1.1.1.169
   2-Dehydropantoate + H+ + NADPH → NADP+ + (R)-Pantoate  (cytosol)
   Genes: PRR85421.1
   Rhea 16233, 16234; KEGG R02472; MetaNetX MNXR97779

Subsystem: Pantothenate and CoA biosynthesis